Dinitrofluorobenzene
Homo sapiens, Comparative Toxicogenomics Database, MeSH D004139

Dinitrofluorobenzene results in increased expression of mRNA:
- ADM, AKIRIN2, ARG2, ATF3, BABAM2, CCNE2, DHRS2, DNAJB4, EIF1, EPC1, FOSB, GCLC, GCLM, H2AX, HSPA1A, HSPA6, HSPH1, MAFF, NR2F2, NTRK2, PEG10, PMAIP1, PTX3, RGS16, TAF7, TICAM2, TNFRSF10A, TRIB1, TRIM27, ZNF670, ZXDB (PMID 23999411)
- AQP3, CCR2, CREM, CYTIP, MXD1, NAMPT, PTGS2, SLC2A3 (PMID 21362464)
- CXCL8, IL1A (PMID 12781210)
- HMOX1 (PMID 25091725)

Dinitrofluorobenzene results in increased expression of protein:
- CD83, CD86, PTGS2 (PMID 21362464)
- ICAM1, NFE2L2 (PMID 19427879)
- CCL4 (PMID 18353026)
- IL1A (PMID 8006454)

Dinitrofluorobenzene results in increased phosphorylation of protein:
- MAPK1, MAPK3, MAPK8, MAPK9 (PMID 27129696)
- MAPK14 (PMID 19427879)

Dinitrofluorobenzene affects the expression of mRNA:
- CREB1, TNF (PMID 20385217)

Dinitrofluorobenzene results in increased secretion of protein:
- CXCL8 (PMID 12781210)

Dinitrofluorobenzene affects the secretion of protein:
- IL1A (PMID 12781210)

Dinitrofluorobenzene results in decreased expression of mRNA:
- NFKB1 (PMID 20385217)

Interactions in context:
- [CCL2 protein results in increased expression of CCR2 protein] which affects the susceptibility to Dinitrofluorobenzene (PMID 21362464)
- doramapimod inhibits the reaction [Dinitrofluorobenzene results in increased secretion of CXCL8 protein] (PMID 19427879)
- doramapimod inhibits the reaction [Dinitrofluorobenzene results in increased expression of ICAM1 protein] (PMID 19427879)
- Fluorescein-5-isothiocyanate inhibits the reaction [Dinitrofluorobenzene results in increased phosphorylation of MAPK1 protein] (PMID 27129696)
- Fluorescein-5-isothiocyanate inhibits the reaction [Dinitrofluorobenzene results in increased phosphorylation of MAPK3 protein] (PMID 27129696)
- Fluorescein-5-isothiocyanate inhibits the reaction [Dinitrofluorobenzene results in increased phosphorylation of MAPK8 protein] (PMID 27129696)
- Fluorescein-5-isothiocyanate inhibits the reaction [Dinitrofluorobenzene results in increased phosphorylation of MAPK9 protein] (PMID 27129696)
- [N-(2-cyclohexyloxy-4-nitrophenyl)methanesulfonamide results in decreased activity of PTGS2 protein] which affects the susceptibility to Dinitrofluorobenzene (PMID 21362464)

Effects on cell and tissue processes:
- Dinitrofluorobenzene results in decreased cell population proliferation, in Epidermis (PMID 12781210)
- Dinitrofluorobenzene results in decreased cell population proliferation, in Keratinocytes, Cell Line, Transformed (PMID 26022718)
- Dinitrofluorobenzene results in decreased glutathione biosynthetic process, in Keratinocytes, Cell Line, Transformed (PMID 26022718)
- Dinitrofluorobenzene results in increased positive regulation of p38MAPK cascade, in Dendritic Cells, Cell Line, Tumor (PMID 27129696)
- Fluorescein-5-isothiocyanate inhibits the reaction [Dinitrofluorobenzene results in increased positive regulation of p38MAPK cascade], in Dendritic Cells, Cell Line, Tumor (PMID 27129696)
